Relations of Homo sapiens CCKAR in Comparative Toxicogenomics Database, through Pathway Commons

CCKAR is affected by Arsenic [PMID 25304211]; benzo[a]pyrene [PMID 22316170, 27901495]; cyclosporin A [PMID 27989131]; devazepide [PMID 18003792]; valproic acid [PMID 29154799].